MNXR204479: reaction in the MetaNetX namespace

Reaction: cerivastatin [side 1] + H(+) [side 1] + ADP [side 1] + phosphate [side 1] = cerivastatin [side 2] + ATP [side 1] + H2O [side 1]
Mass and charge balanced. Transport between compartments.
Compounds:
- cerivastatin (MNXM1368396; chebi:3558), C26H34FNO5, charge 0, SMILES COCC1=C(C(C)C)N=C(C(C)C)C(/C=C/[C@@H](O)C[C@@H](O)CC(=O)O)=C1C1=CC=C(F)C=C1
- H(+) (MNXM1; mnx:PROTON), H, charge 1, SMILES [H+]
- ADP (MNXM40333; chebi:456216), C10H12N5O10P2, charge -3, SMILES NC1=NC=NC2=C1N=CN2[C@@H]1O[C@H](COP(=O)([O-])OP(=O)([O-])[O-])[C@@H](O)[C@H]1O
- phosphate (MNXM9; chebi:43474), HO4P, charge -2, SMILES [H]OP(=O)([O-])[O-]
- ATP (MNXM3; chebi:30616), C10H12N5O13P3, charge -4, SMILES NC1=NC=NC2=C1N=CN2[C@@H]1O[C@H](COP(=O)([O-])OP(=O)([O-])OP(=O)([O-])[O-])[C@@H](O)[C@H]1O
- H2O (WATER; mnx:WATER), H2O, charge 0, SMILES [H]O[H]

The same reaction in each source database:
- VMH CRVSATPthc: Water [cytosol] + ATP [cytosol] + cerivastatin [extracellular] => h [cytosol] + ADP [cytosol] + hydrogenphosphate [cytosol] + cerivastatin [cytosol]
